Pyruvate metabolism in Acetobacter pomorum
Subsystem of Ankrah2021 - Genome scale metabolic model of Drosophila gut microbe Acetobacter pomorum (BioModels MODEL2002040003), a genome-scale metabolic model of Acetobacter pomorum. It holds 16 reactions and 19 genes.

- L-Malate + NAD+ -> CO2 + NADH + Pyruvate in the cytoplasm. Malic enzyme (NAD) (EC 1.1.1.38), encoded by ApDm4_2441.
- ATP + Phosphate + Pyruvate <-> AMP + H+ + Phosphoenolpyruvate + Diphosphate in the cytoplasm. Pyruvate,phosphate dikinase. (EC 2.7.9.1), encoded by ApDm4_1107.
- CO2 + H2O + Phosphoenolpyruvate -> H+ + Oxaloacetate + Phosphate in the cytoplasm. Phosphoenolpyruvate carboxylase (EC 4.1.1.31), encoded by ApDm4_1620.
- D-Lactate + NAD+ <-> H+ + NADH + Pyruvate in the cytoplasm. D-lactate dehydrogenase (EC 1.1.1.28), encoded by ApDm4_0184.
- 2 Ferricytochrome c + D-Lactate <-> 2 Ferrocytochrome c + Pyruvate in the cytoplasm. D_LACD (EC 1.1.1.28), encoded by ApDm4_0184.
- H+ + NADH + Pyruvate <-> L-Lactate + NAD+ in the cytoplasm. L-lactate dehydrogenase (EC 1.1.1.27), no gene assigned.
- D-Lactate + Ubiquinone-8 -> Pyruvate + Ubiquinol-8 in the cytoplasm. D-lactate dehydrogenase (EC 1.1.1.28), encoded by ApDm4_0184.
- Aminoacetaldehyde + H2O + NAD+ -> Glycine + 2 H+ + NADH in the cytoplasm. AACGLYDH (EC 1.2.1.3), encoded by ApDm4_0183 or ApDm4_1267 or ApDm4_1263.
- Glycerol + NAD+ <-> D-Glyceraldehyde + H+ + NADH in the cytoplasm. Alcohol dehydrogenase (glycerol) (EC 1.1.1.1, 1.1.1.71, 1.2.1.10), encoded by ApDm4_0494 or ApDm4_1863 or ApDm4_1179 or ApDm4_2068.
- Acetate + ATP <-> Acetyl phosphate + ADP in the cytoplasm. Acetate kinase (EC 2.7.2.1), encoded by ApDm4_0152.
- Acetyl-CoA + Phosphate <-> Acetyl phosphate + CoA in the cytoplasm. Phosphotransacetylase (EC 2.3.1.8), encoded by ApDm4_0153.
- Acetate + ATP + CoA -> Acetyl-CoA + AMP + Diphosphate in the cytoplasm. Acetyl-CoA synthetase (EC 6.2.1.1), encoded by ApDm4_2609 or ApDm4_1545.
- Acetyl-CoA + Carboxybiotin-carboxyl-carrier protein -> Holo-[carboxylase] + Malonyl-CoA in the cytoplasm. ACCOACL, encoded by ApDm4_1968 and ApDm4_2524.
- Acetate + CoA + H+ <-> Acetyl-CoA + H2O in the cytoplasm. Acetyl-CoA hydrolase (EC 3.1.2.1), encoded by ApDm4_0749.
- ATP + CoA + Propionate (n-C3:0) -> ADP + Phosphate + Propanoyl-CoA in the cytoplasm. Acetate-CoA ligase (ADP-forming) (EC 6.2.1.13), encoded by ApDm4_2609 or ApDm4_1545.
- H2O + L-Lactaldehyde + NAD+ -> 2 H+ + L-Lactate + NADH in the cytoplasm. Lactaldehyde dehydrogenase (EC 1.2.1.22, 1.2.1.21), encoded by ApDm4_0361.